Equation: isopentenyl phosphate + ATP = isopentenyl diphosphate + ADP
Left side:
- isopentenyl phosphate [isopentenyl phosphate(2−)]: CHEBI:65078; formula C5H9O4P, charge -2; SMILES C=C(C)CCOP(=O)([O-])[O-]
- ATP [ATP(4−)]: CHEBI:30616; formula C10H12N5O13P3, charge -4; SMILES Nc1ncnc2c1ncn2[C@@H]1O[C@H](COP(=O)([O-])OP(=O)([O-])OP(=O)([O-])[O-])[C@@H](O)[C@H]1O
Right side:
- isopentenyl diphosphate [isopentenyl diphosphate(3−)]: CHEBI:128769; formula C5H9O7P2, charge -3; SMILES C=C(C)CCOP(=O)([O-])OP(=O)([O-])[O-]
- ADP [ADP(3−)]: CHEBI:456216; formula C10H12N5O10P2, charge -3; SMILES Nc1ncnc2c1ncn2[C@@H]1O[C@H](COP(=O)([O-])OP(=O)([O-])[O-])[C@@H](O)[C@H]1O
Reaction SMILES (left to right): C=C(C)CCOP(=O)([O-])[O-].NC1=NC=NC2=C1N=CN2[C@@H]1O[C@H](COP(=O)([O-])OP(=O)([O-])OP(=O)([O-])[O-])[C@@H](O)[C@H]1O>>C=C(C)CCOP(=O)([O-])OP(=O)([O-])[O-].NC1=NC=NC2=C1N=CN2[C@@H]1O[C@H](COP(=O)([O-])OP(=O)([O-])[O-])[C@@H](O)[C@H]1O
Status: approved, chemically balanced.

Enzymes curated in Swiss-Prot (5 proteins, 5 organisms):
- Arabidopsis thaliana (Mouse-ear cress): IPK (Q8H1F7; experimental; PMID:24327557, PMID:26216978)
- Haloferax volcanii (strain ATCC 29605 / DSM 3757 / JCM 8879 / NBRC 14742 / NCIMB 2012 / VKM B-1768 / DS2) (Halobacterium volcanii): HVO_2762 (D4GWT7; experimental; PMID:24375100)
- Methanocaldococcus jannaschii (strain ATCC 43067 / DSM 2661 / JAL-1 / JCM 10045 / NBRC 100440) (Methanococcus jannaschii): MJ0044 (Q60352; experimental; PMID:16621811, PMID:20392112)
- Methanothermobacter thermautotrophicus (strain ATCC 29096 / DSM 1053 / JCM 10044 / NBRC 100330 / Delta H) (Methanobacterium thermoautotrophicum): MTH_47 (O26153; experimental; PMID:19928876)
- Thermoplasma acidophilum (strain ATCC 25905 / DSM 1728 / JCM 9062 / NBRC 15155 / AMRC-C165): Ta0103 (Q9HLX1; experimental; PMID:19928876)

Literature: PMID:10570138, PMID:16621811

Enzyme classification: EC 2.7.4.26, isopentenyl phosphate kinase
Gene Ontology function: GO:0102043 isopentenyl phosphate kinase activity
Cross-references: MetaCyc RXN-10068; KEGG R10093
Rhea entry RHEA:33963.
